Or5k14 (MGI:MGI:3030011)
GO-CAM causal activity model. Organism: Mus musculus.

Annotated activities:
- Or5k14 acts causally upstream of or within sensory perception of smell [sequence alignment: PMID 14611657]
- Or5k14 acts causally upstream of or within G protein-coupled receptor signaling pathway [sequence alignment: PMID 14611657]
- Or5k14 has olfactory receptor activity [sequence alignment: PMID 14611657]
Other statements:
- Or5k14 (located in membrane) [sequence alignment: PMID 14611657]